MNXR171904: reaction in the MetaNetX namespace

Reaction: (9Z,12Z,15Z)-octadecatrienoate + NH4(+) = (9Z,12Z,15Z)-octadecatrienamide + H2O
Mass and charge balanced.

The same reaction in each source database:
- Rhea 62976: (9Z,12Z,15Z)-octadecatrienamide + H2O = (9Z,12Z,15Z)-octadecatrienoate + NH4(+)
